Reaction: 1000 DNA component of biomass (MNXM1092616) + 3247.11 diphosphate (MNXM11) = 723.7 dATP (MNXM286) + 899.86 dGTP (MNXM344) + 899.86 dCTP (MNXM360) + 723.7 dTTP (MNXM394)
Not balanced or not checked.
Compounds:
- DNA component of biomass (MNXM1092616; biggM:bm_dna)
- diphosphate (MNXM11; chebi:33019), HO7P2, charge -3, SMILES [H]OP(=O)([O-])OP(=O)([O-])[O-]
- dATP (MNXM286; chebi:61404), C10H12N5O12P3, charge -4, SMILES NC1=NC=NC2=C1N=CN2[C@H]1C[C@H](O)[C@@H](COP(=O)([O-])OP(=O)([O-])OP(=O)([O-])[O-])O1
- dGTP (MNXM344; chebi:61429), C10H12N5O13P3, charge -4, SMILES NC1=NC2=C(N=CN2[C@H]2C[C@H](O)[C@@H](COP(=O)([O-])OP(=O)([O-])OP(=O)([O-])[O-])O2)C(=O)N1
- dCTP (MNXM360; chebi:61481), C9H12N3O13P3, charge -4, SMILES NC1=NC(=O)N([C@H]2C[C@H](O)[C@@H](COP(=O)([O-])OP(=O)([O-])OP(=O)([O-])[O-])O2)C=C1
- dTTP (MNXM394; chebi:37568), C10H13N2O14P3, charge -4, SMILES CC1=CN([C@H]2C[C@H](O)[C@@H](COP(=O)([O-])OP(=O)([O-])OP(=O)([O-])[O-])O2)C(=O)NC1=O

The same reaction in each source database:
- BiGG: 3.24711 Diphosphate + DNA component of biomass = 0.7237 DATP C10H12N5O12P3 + 0.89986 DCTP C9H12N3O13P3 + 0.89986 DGTP C10H12N5O13P3 + 0.7237 DTTP C10H13N2O14P3

Names: Biomass: DNA

Source identifiers: BiGG BIOMASS_DNA
MetaNetX MNXR154870
